Pathway figure: Novel insights into cell cycle regulation of cell fate determination
Paper: Novel insights into cell cycle regulation of cell fate determination . Su-wei Gao, et al. J Zhejiang Univ Sci B. 2019 Jun;20(6):467-475. PMC6568219, F1
Candidate Homo sapiens genes, from OCR of the figure and alias matching: SMAD2, SMAD3, ATM, CDK6, CDK4

Caption: Cell cycle-dependent fate determination in embryonic stem cellsIn the early G1 phase, the TGF-β-SMAD2/3 pathway promotes the differentiation of ESCs into endodermal cells by activating endodermal genes, whereas the cyclin D-CDK4/6 complex governs the fate conversion of ESC-derived progenies from endoderm cells to neuroectoderm cells by phosphorylating SMAD2/3 in the late G1 phase. Once the cell cycle of ESCs is arrested in the S and G2 phases, DNA damage checkpoint factors ATM/ATR are activated, and subsequently stimulate p53 and cyclin B. Activated cyclin B enhances TGF-β/activin/nodal signaling, which can trigger the selective preference of pluripotency in ESCs. ESCs: embryonic stem cells; TGF-β: transforming growth factor-β; CDK: cyclin-dependent kinase; ATM: ataxia telangiectasia mutated; ATR: ATM and Rad3-related; CHEK2: checkpoint kinase 2
